MNXR175932: caseinolytic proteinase X

Reaction: ATP + General-Protein-Substrates + H2O = ADP + 2 Peptides + phosphate
Not balanced or not checked.
Compounds:
- ATP (MNXM3; chebi:30616), C10H12N5O13P3, charge -4, SMILES NC1=NC=NC2=C1N=CN2[C@@H]1O[C@H](COP(=O)([O-])OP(=O)([O-])OP(=O)([O-])[O-])[C@@H](O)[C@H]1O
- General-Protein-Substrates (MNXM733325; seedM:cpd27149), C4H5N2O3*4, charge 1, SMILES [*][NH2+][C@@H]([*])C(=O)N[C@@H]([*])C(=O)O[*]
- H2O (WATER; mnx:WATER), H2O, charge 0, SMILES [H]O[H]
- ADP (MNXM40333; chebi:456216), C10H12N5O10P2, charge -3, SMILES NC1=NC=NC2=C1N=CN2[C@@H]1O[C@H](COP(=O)([O-])OP(=O)([O-])[O-])[C@@H](O)[C@H]1O
- Peptides (MNXM588971; seedM:cpd27839), *, charge 0, SMILES [*]
- phosphate (MNXM9; chebi:43474), HO4P, charge -2, SMILES [H]OP(=O)([O-])[O-]
EC numbers: 3.4.25.2 (HslU--HslV peptidase)

The same reaction in each source database:
- ModelSEED rxn21426 (caseinolytic proteinase X; ATP-dependent HslV-HslU proteinase; ClpXP ATP-dependent protease; ClpXP protease; ClpXP serine proteinase; Escherichia coli ClpXP serine proteinase; HslU-HslV peptidase; HslUV; HslUV protease; HslUV proteinase; HslV peptidase; HslV-HslU; HslVU protease; HslVU proteinase; RXN-11136.c; caseinolytic protease X; protease HslVU; proteinase HslUV): H2O + ATP + General-Protein-Substrates = ADP + Phosphate + 2 Peptides
